Relations of Homo sapiens IL13RA1 in Comparative Toxicogenomics Database, through Pathway Commons
Pathway Commons computed the links between genes from records about chemicals. Many just mean that two genes share a chemical or a treatment in the cited papers.

IL13RA1 has its expression controlled by NOG [PMID 27188386].
IL13RA1 is affected by 17beta-estradiol [PMID 22217510]; 2,3,7,8-tetrachlorodibenzodioxine [PMID 15652763, 17101203, 18684927, 19770486]; 5-aza-2'-deoxycytidine [PMID 20381863]; CGP 52608 [PMID 28238834]; Calcimycin [PMID 21331654]; Fulvic acid [PMID 21331654]; N,N,N',N'-tetrakis(2-pyridylmethyl)ethylenediamine [PMID 19013360]; N-methyl-4-phenylpyridinium [PMID 24810058]; Vitamin E [PMID 19244175]; aflatoxin B1 [PMID 27153756]; all-trans-retinoic acid [PMID 21934132, 23724009, 33167477]; benzo[a]pyrene [PMID 27901495]; bisphenol A [PMID 22576693, 31601247, 34947998]; butanal [PMID 26079696]; cadmium atom [PMID 23369406]; cannabidiol [PMID 27932991]; carbamazepine [PMID 25979313]; cisplatin [PMID 27594783]; copper(II) sulfate [PMID 19549813]; cyclosporin A [PMID 20106945]; dorsomorphin [PMID 27188386]; doxorubicin [PMID 29803840]; ethyl methanesulfonate [PMID 23649840]; formaldehyde [PMID 23649840]; fulvestrant [PMID 31601247].
IL13RA1 is affected by isotretinoin [PMID 20436886]; mercury dibromide [PMID 26272509, 27188386]; methotrexate [PMID 21678067]; methyl methanesulfonate [PMID 23649840]; nickel atom [PMID 25583101]; nickel sulfate [PMID 22714537]; norethisterone acetate [PMID 22217510]; ozone [PMID 35430440]; paracetamol [PMID 31059760]; phenylmercury acetate [PMID 26272509, 27188386]; phorbol 13-acetate 12-myristate [PMID 21331654]; potassium chromate [PMID 22714537]; progesterone [PMID 21795739]; protein kinase inhibitor [PMID 28003376]; raloxifene hydrochloride [PMID 22217510]; sodium arsenite [PMID 22714537]; sulindac sulfide [PMID 16184548]; sunitinib [PMID 31533062]; temozolomide [PMID 31758290]; thimerosal [PMID 27188386]; tibolone [PMID 22217510]; torcetrapib [PMID 23228038]; trichostatin A [PMID 24935251, 26272509, 27188386]; urethane [PMID 28818685]; valproic acid [PMID 25979313, 28001369, 29154799].
IL13RA1 is in a complex with RORA.